guanosine 5'-O-(2-thiodiphosphate)
Homo sapiens, Comparative Toxicogenomics Database, MeSH C023427

Interactions in context:
- guanosine 5'-O-(2-thiodiphosphate) inhibits the reaction [Serotonin results in increased expression of ACAT1 protein] (PMID 16157345)
